TOM1L1: innate immunity interactions
Curated in InnateDB. Organism: Homo sapiens.

Complex of 19 interactors (physical association). anti tag coimmunoprecipitation, epithelial cell, embryonic kidney cell line, PMID 21903422